benzamidine
Homo sapiens, Comparative Toxicogenomics Database, MeSH C032157

Benzamidine analog results in decreased activity of protein:
- EGFR, SRC (PMID 15186837)

Interactions in context:
- benzamidine binds to and results in decreased activity of KLK1 protein (PMID 11151026)
